# Nucleoside diphosphate kinase (gene NME1, UniProt A1A4N9, BMDBP01116)

Organism: Bos taurus
Type: enzyme
General function: Nucleotide transport and metabolism

## Associated metabolites
Pyrophosphate; ADP; Triphosphate